# Outer capsid protein VP4 (UniProt Q98167, HMDBP14396); also called Hemagglutinin

Organism: Rabbit rotavirus strain Alabama
Specific function: Spike-forming protein that mediates virion attachment to the host epithelial cell receptors and plays a major role in cell penetration, determination of host range restriction and virulence. Rotavirus attachment and entry into the host cell probably involves multiple sequential contacts between the outer capsid proteins VP4 and VP7, and the cell receptors. It is subsequently lost, together with VP7, following virus entry into the host cell. Following entry into the host cell, low intracellular or intravesicular Ca(2+) concentration probably causes the calcium-stabilized VP7 trimers to dissociate from the virion. This step is probably necessary for the membrane-disrupting entry step and the release of VP4, which is locked onto the virion by VP7. During the virus exit from the host cell, VP4 seems to be required to target the newly formed virions to the host cell lipid rafts.Forms the spike 'foot' and 'body' and acts as a membrane permeabilization protein that mediates release of viral particles from endosomal compartments into the cytoplasm. During entry, the part of VP5* that protrudes from the virus folds back on itself and reorganizes from a local dimer to a trimer. This reorganization may be linked to membrane penetration by exposing VP5* hydrophobic region. In integrin-dependent strains, VP5* targets the integrin heterodimer ITGA2/ITGB1 for cell attachment.Forms the head of the spikes and mediates the recognition of specific host cell surface glycans. It is the viral hemagglutinin and an important target of neutralizing antibodies. In sialic acid-dependent strains, VP8* binds to host cell sialic acid, most probably a ganglioside, providing the initial contact. In some other strains, VP8* mediates the attachment to histo-blood group antigens (HBGAs) for viral entry.
Domains: Rota_VP4_MID (PF17477), VP4_helical (PF17478)

## Gene Ontology
Biological process: virion attachment to host cell; permeabilization of host organelle membrane involved in viral entry into host cell; viral entry via permeabilization of inner membrane
Cellular component: membrane; host cell plasma membrane; viral outer capsid; host cell endoplasmic reticulum-Golgi intermediate compartment; host cell rough endoplasmic reticulum; host cytoskeleton

## References
PMID 16575520, PMID 11907248, PMID 9191871